Network of metabolic pathways that regulate leukemia
Cell intrinsic and extrinsic regulation of leukemia cell metabolism. Yajian Jiang, et al. Int J Hematol. ;103(6):607-616. PMC5949883, F2

A network of metabolic pathways that regulate leukemia. PI3K catalyzes the production of PIP3, which is negatively regulated by PTEN. PIP3 recruits Akt to the plasma membrane for activation, which leads to the activation of mTORC1. mTORC1 promotes protein translation via 4EBP1 and S6P. AMPK can inhibit mTORC1 through TSC or Raptor. Leukemogenic proteins such as Notch, Flt3 and BCR-ABL can converge on the PI3K/Akt pathway.

Possible Homo sapiens genes, matched automatically to the figure's text: MYC, PTEN, TSC2, TSC1
Possible Mus musculus genes, matched automatically to the figure's text: Myc, It, Pten, Tsc2, Tsc1
